VNN3P (Homo sapiens): relations recorded in Comparative Toxicogenomics Database

VNN3P is affected by L-ascorbic acid [PMID 19932582]; benzo[a]pyrene [PMID 27901495]; cyclosporin A [PMID 27989131]; methotrexate [PMID 24449571]; octadecanoic acid [PMID 32347412]; paracetamol [PMID 26690555, 29067470]; rosuvastatin calcium [PMID 18192897]; valproic acid [PMID 29154799]; zoledronic acid [PMID 24714768].